Regulated operon: yesEF
Species: Bacillus subtilis 168
Database: DBTBS 4.1

Genes
Genes Synonyms Direction Genome position Function COG ID
yesE yeeL + 754480..754923 COG3631R
yesF yfxB + 754920..755780 COG0702MG

Operon evidence: Genome analysis
Reference: Henriques AO, et al. (1995)

Promoters

No Data

Terminator

Terminator sequence Absolute position Position from stop codon Free energy [kcal/mol] Downstream of
AGAAAGACCTTCGGCGCTTCCGAAGGTCTTCTTATTGAAAAAG
     >>>>>>>>>     <<<<<<<<<
755789..755811
9..31
-16.3
yesF
